3',5'-cyclic di-GMP biosynthesis in Escherichia coli O6:H1 (strain CFT073 / ATCC 700928 / UPEC)

Class: Purine metabolism

Member: Probable diguanylate cyclase DgcC, gene dgcC (c0492), UniProt P0AAP2, EC 2.7.7.65
  2 GTP = 3',3'-c-di-GMP + 2 diphosphate [RHEA:24898]
  Cofactors: Mg(2+)
  Location: Cell inner membrane; Multi-pass membrane protein
  Evidence for the pathway: by similarity
Member: Probable diguanylate cyclase DgcQ, gene dgcQ (c2374), UniProt Q8FGJ7, EC 2.7.7.65
  2 GTP = 3',3'-c-di-GMP + 2 diphosphate [RHEA:24898]
  Cofactors: Mg(2+)
  Location: Cell inner membrane; Multi-pass membrane protein
  Function: Catalyzes the synthesis of cyclic-di-GMP (c-di-GMP) via the condensation of 2 GTP molecules (By similarity). Cyclic-di-GMP is a second messenger which controls cell surface-associated traits in bacteria. Involved in the regulation of cellulose production (By similarity).
  Evidence for the pathway: by similarity
